RPL12 (Homo sapiens): relations recorded in Comparative Toxicogenomics Database
Pathway Commons computed the links between genes from records about chemicals. Many just mean that two genes share a chemical or a treatment in the cited papers.

RPL12 has its expression controlled by FGF2 [PMID 37664457].
RPL12 has its state changed by AQP7 [PMID 11972053, 32406909]; AQP9 [PMID 11972053, 19341753, 32406909]; AS3MT [PMID 28537708, 32406909]; CTSL [PMID 23968587, 32406909]; GSTO1 [PMID 16930657, 32406909]; PNP [PMID 12928150, 19248796, 32406909]; SLCO1B1 [PMID 16479312, 32406909].
RPL12 is affected by 2-palmitoylglycerol [PMID 37199045]; Bisphenol B [PMID 34186270]; CGP 52608 [PMID 28238834]; FR900359 [PMID 37730182]; N(alpha)-methyl-L-tryptophan [PMID 31054353]; arsenite(3-) [PMID 32406909]; bisphenol A [PMID 30903817, 32145629, 34186270, 37567409]; bisphenol F [PMID 34186270]; cadmium atom [PMID 35301059]; chloropicrin [PMID 26352163]; cisplatin [PMID 27392435]; diazinon [PMID 22964155]; diethylstilbestrol [PMID 36621641]; disodium selenite [PMID 18175754]; doxorubicin [PMID 29385562]; ivermectin [PMID 32959892]; paracetamol [PMID 22230336]; ribonucleotide; sodium arsenite [PMID 30528433]; sunitinib [PMID 31533062]; temozolomide [PMID 31758290]; vorinostat [PMID 20543569].
RPL12 is in a complex with G3BP1; RORA.